Reaction: Malonyl-[acyl-carrier protein] + Eicosanoyl-[acp] <-> CO2 + Holo-[acyl-carrier protein] + 3-Oxodocosanoyl-[acp] (SABIO-RK)

Mycobacterium tuberculosis: beta-ketoacyl-acyl-carrier-protein synthase I (EC 2.3.1.41), kasB (P9WQD7). Source: Purification and biochemical characterization of the Mycobacterium tuberculosis beta-ketoacyl-acyl carrier protein synthases KasA and KasB (PMID 11600501).
  Malonyl-[acyl-carrier protein] + Eicosanoyl-[acp] => Holo-[acyl-carrier protein] + 3-Oxodocosanoyl-[acp] + CO2; recombinant; pH 7, 37 °C; concentration(unknown compound) 9.2e-07 M, kcat/Km(Eicosanoyl-[acp]) 5333 M^-1 s^-1, kcat 0.01 s^-1, Km(Eicosanoyl-[acp]) 1.9e-06 ± 2e-07 M, Vmax 4.667e-13 ± 1e-14 mol/s, concentration(Malonyl-[acyl-carrier protein]) 5.4e-05 M, concentration(Eicosanoyl-[acp]) 1.2e-06 to 2.5e-05 M
Mycobacterium tuberculosis: beta-ketoacyl-acyl-carrier-protein synthase I (EC 2.3.1.41), kasA (P9WQD9). Source: Purification and biochemical characterization of the Mycobacterium tuberculosis beta-ketoacyl-acyl carrier protein synthases KasA and KasB (PMID 11600501).
  Malonyl-[acyl-carrier protein] + Eicosanoyl-[acp] => 3-Oxodocosanoyl-[acp] + Holo-[acyl-carrier protein] + CO2; recombinant; pH 6.8, 37 °C; Vmax 8.883e-13 ± 2.833e-14 mol/s, kcat 0.075 s^-1, concentration(Malonyl-[acyl-carrier protein]) 5.4e-05 M, concentration(unknown compound) 1.2e-07 M, concentration(Eicosanoyl-[acp]) 1.2e-06 to 2.5e-05 M, Km(Eicosanoyl-[acp]) 2.5e-06 ± 3e-07 M, kcat/Km(Eicosanoyl-[acp]) 3e+04 M^-1 s^-1